KEGG pathway: Atrazine degradation

23 reactions in ModelSEED biochemistry, ordered through shared intermediates.

1. rxn00002 | urea-1-carboxylate amidohydrolase | H2O + 3 H+ + Allophanate => 2 CO2 + 2 NH3 | EC 3.5.1.54
2. rxn00101 | Urea amidohydrolase | H2O + 2 H+ + Urea => CO2 + 2 NH3 | EC 3.5.1.5; dG'0 -5.8 +/- 1.0 kcal/mol (Group contribution)
3. rxn00564 | urea hydro-lyase (cyanamide-forming) | Urea <=> H2O + Cyanamide | EC 4.2.1.69
4. rxn03846 | N-Isopropylammelide isopropylaminohydrolase | H2O + H+ + N-Isopropylammelide <=> Cyanuric acid + 2-Propanamine | EC 3.5.4.42, 3.5.99.4
5. rxn03847 | Cyanuric acid amidohydrolase | 2 H2O + Cyanuric acid => H+ + H2CO3 + Biuret | EC 3.5.2.15
6. rxn03849 | biuret amidohydrolase | NH3 + Allophanate => H2O + Biuret | EC 3.5.1.84
7. rxn03850 | R05564 | O2 + 2 Atrazine => 2 Acetone + 2 Deisopropylatrazine | EC 1.14.15.-
8. rxn03853 | R05567 | O2 + 2 Deisopropylatrazine => 2 Acetaldehyde + 2 Deisopropyldeethylatrazine | EC 1.14.15.-
9. rxn03851 | R05565 | O2 + 2 Atrazine => 2 Acetaldehyde + 2 Deethylatrazine | EC 1.14.15.-
10. rxn03854 | R05568 | O2 + 2 Deethylatrazine => 2 Acetone + 2 Deisopropyldeethylatrazine | EC 1.14.15.-
11. rxn03855 | R05569 | NH3 + 2-Chloro-4-hydroxy-6-amino-1,3,5-triazine => H2O + Deisopropyldeethylatrazine
12. rxn04777 | R06968 | H2O + H+ + Melamine => NH3 + Ammeline
13. rxn04778 | R06969 | H2O + H+ + Ammeline => NH3 + Ammelide | EC 3.5.4.45, 3.5.99.-
14. rxn04776 | N-isopropylammelide isopropylaminohydrolase | H2O + H+ + Ammelide <=> NH3 + Cyanuric acid | EC 3.5.99.4
15. rxn04779 | R06970 | H2O + H+ + Cyromazine => NH3 + N-Cyclopropylammeline | EC 3.5.4.-
16. rxn04780 | R06971 | H2O + H+ + N-Cyclopropylammeline => NH3 + N-Cyclopropylammelide | EC 3.5.4.-
17. rxn04781 | R06972 | H2O + H+ + N-Cyclopropylammelide <=> Cyanuric acid + Cyclopropylamine | EC 3.5.4.-
18. rxn06933 | Atrazine chlorohydrolase | H2O + Atrazine <=> H+ + Cl- + Hydroxyatrazine | EC 3.8.1.8
19. rxn07177 | 4-(ethylamino)-2-hydroxy-6-(isopropylamino)-1,3,5-triazine ethylaminohydrolase | H2O + 2-Chloro-4-hydroxy-6-amino-1,3,5-triazine <=> Cl- + Ammelide | EC 3.5.99.3
20. rxn03845 | 4-(Ethylamino)-2-hydroxy-6-(isopropylamino)-1,3,5-triazine ethylaminohydrolase | Ethylamine + N-Isopropylammelide => H2O + H+ + Hydroxyatrazine | EC 3.5.4.43, 3.5.99.3
21. rxn03858 | 2,4-Dihydroxy-6-(N'-ethyl)amino-1,3,5-triazine ethylaminohydrolase | H2O + H+ + 2,4-Dihydroxy-6-(N'-ethyl)amino-1,3,5-triazine <=> Ethylamine + Cyanuric acid | EC 3.5.99.-
22. rxn03859 | Deisopropylhydroxyatrazine aminohydrolase | H2O + H+ + Deisopropylhydroxyatrazine => NH3 + 2,4-Dihydroxy-6-(N'-ethyl)amino-1,3,5-triazine | EC 3.5.99.-
23. rxn06935 | R05572 | H2O + Deisopropylatrazine <=> H+ + Cl- + Deisopropylhydroxyatrazine | EC 3.8.1.-